YGL039W (SGD:S000003007)
GO-CAM causal activity model. Organism: Saccharomyces cerevisiae S288C.

Annotated activities:
- YGL039W has aldehyde dehydrogenase (NAD+) activity [PMID 25656103]
- YGL039W has carbonyl reductase (NADPH) activity [PMID 18630881]
- YGL039W acts in ketone metabolic process [PMID 14574691]
- YGL039W acts in metabolic process [PMID 16268655]
- YGL039W acts in response to furfural [PMID 25656103]
- YGL039W has oxidoreductase activity, acting on CH-OH group of donors [PMID 16268655]
Other statements:
- YGL039W (located in cytoplasm) [PMID 14562095]
- carbonyl reductase (NADPH) activity